# SEPTIN12
Organism: Homo sapiens
Identifier: Q8IYM1
Protein name: Septin-12

Regulation collected from pathway and interaction resources:
- PRKACA (cAMP-dependent protein kinase catalytic subunit alpha) acts on SEPTIN12 [PhosphoSite; PMID 28346465]
- STAT6 (Signal transducer and activator of transcription 6) regulates transcription of SEPTIN12 [PAZAR; PMID 21828071]
- Phosphorylation at Ser198 by PRKACA [PhosphoSite]
- Binding partners, no direction known: SEPTIN1 [BioGRID, IntAct; PMID 31515488, 25416956, 32296183]; SEPTIN2 [HINT, IntAct; PMID 25588830, 33961781]; SEPTIN4 [HINT, IntAct, Lit-BM-17; PMID 25588830, 25775403, 33961781, 26186194]; SEPTIN5 [HINT, HuRI, IntAct; PMID 33961781, 31515488, 32296183, 32814053]; SEPTIN7 [HINT, IntAct; PMID 25588830, 33961781, 31515488]; SPAG4 [IntAct, Lit-BM-17; PMID 25775403]

Intercellular roles and location: intracellular